Sodium
Oreochromis niloticus, Comparative Toxicogenomics Database, MeSH D012964

Effects on cell and tissue processes:
- [Copper Sulfate affects sodium ion homeostasis] which results in decreased abundance of Sodium, in Serum (PMID 21229307)
- [cypermethrin affects sodium ion homeostasis] which results in decreased abundance of Sodium, in Serum (PMID 21229307)
- [lead nitrate affects sodium ion homeostasis] which results in decreased abundance of Sodium, in Serum (PMID 21229307)
